Pathway: flavonoid biosynthesis
Organism: Casuarina glauca (Swamp oak)

Class: Secondary metabolite biosynthesis

Member: Chalcone synthase, gene CHS1, UniProt Q9ZRR8, EC 2.3.1.74
  (E)-4-coumaroyl-CoA + 3 malonyl-CoA + 3 H(+) = 2',4,4',6'-tetrahydroxychalcone + 3 CO2 + 4 CoA [RHEA:11128]
  Function: The primary product of this enzyme is 4,2',4',6'-tetrahydroxychalcone (also termed naringenin-chalcone or chalcone) which can under specific conditions spontaneously isomerize into naringenin.
